Influence of MAPK signals on the Wnt pathway
A review of crosstalk between MAPK and Wnt signals and its impact on cartilage regeneration. Ying Zhang, et al. Cell Tissue Res. ;358(3):633-649. PMC4234693, F5

Influence of MAPK signals on the Wnt pathway. Expression of constitutively active MKK6, an upstream activator of p38 MAPK, in 293T cells increased the expression of β-catenin proteins through direct phosphorylation of GSK3β protein both in vitro and in vivo; this phosphorylation was blocked by SB203580 or the knock-out (KO) of MKK3 and MKK6 (). Members of MAPKs such as ERK1/2, p38 MAPK, and JNK contributed to the phosphorylation of PPPS/TP clusters of endogenous LDL-related protein 6 (LRP6) phosphorylation, stimulating Wnt/β-catenin expression. Rac1, a small signaling G protein, could activate JNK2 to phosphorylate β-catenin (). In Xenopus embryos, activation of JNK antagonized the canonical Wnt pathway through activating the nuclear export of β-catenin rather than maintaining its cytoplasmic stability (). Receptor tyrosine kinase (RTK) systems facilitated Wnt/β-catenin signaling by the PI3K/AKT pathway through inhibiting GSK3 activities (); RTKs could also phosphorylate β-catenin through involving ERK/LRP6 pathways to activate Wnt/β-catenin signaling ().

Possible Homo sapiens genes, matched automatically to the figure's text: GSK3B, CTNNB1, APC, SOX9
